Enzyme: pyridinium-3,5-biscarboxylic acid mononucleotide synthase
EC 2.5.1.143
Class: Transferases > Transferring alkyl or aryl groups, other than methyl groups > Transferring alkyl or aryl groups, other than methyl groups (only sub-subclass identified to date)
Systematic name: deamido-NAD+:hydrogencarbonate nicotinate-beta-D-ribonucleotidyltransferase
Also called: LarB; P2CMN synthase; nicotinic acid adenine dinucleotide carboxylase/hydrolase; NaAD carboxylase/hydrolase

[Reaction]
  deamido-NAD+ + hydrogencarbonate = AMP + pyridinium-3,5-biscarboxylate mononucleotide

[Reactions in KEGG]
  Deamino-NAD+ + HCO3- <=> AMP + Pyridinium-3,5-biscarboxylic acid mononucleotide (R12017)

[Substrates]
  deamido-NAD+; hydrogencarbonate

[Products]
  AMP; pyridinium-3,5-biscarboxylate mononucleotide

[Comment]
  This enzyme, found in the bacterium Lactobacillus plantarum, is involved in the biosynthesis of a nickel-pincer cofactor. It carboxylates the pyridinium ring of deamido-NAD+ and cleaves the phosphoanhydride bond to release AMP and generate pyridinium-3,5-biscarboxylic acid mononucleotide (P2CMN).

[Orthologs]
  pyridinium-3,5-biscarboxylic acid mononucleotide synthase (larB, K06898)

[History]
  EC 2.5.1.143 created 2018

[References]
  Desguin B et al. Nickel-pincer cofactor biosynthesis involves LarB-catalyzed pyridinium carboxylation and LarE-dependent sacrificial sulfur insertion. Proc Natl Acad Sci U S A 113:5598-603 (2016) PMID:27114550
